Glycerophospholipid metabolism in Escherichia coli O45:K1 (strain S88 / ExPEC)

Class: Membrane lipid metabolism

Member: Glycerol-3-phosphate dehydrogenase [NAD(P)+], gene gpsA (ECS88_4025), UniProt B7MFH2, EC 1.1.1.94
  dihydroxyacetone phosphate + NADH + H(+) => sn-glycerol 3-phosphate + NAD(+) [RHEA:11092]
  dihydroxyacetone phosphate + NADPH + H(+) => sn-glycerol 3-phosphate + NADP(+) [RHEA:11096]
  Location: Cytoplasm
  Function: Catalyzes the reduction of the glycolytic intermediate dihydroxyacetone phosphate (DHAP) to sn-glycerol 3-phosphate (G3P), the key precursor for phospholipid synthesis.
  Evidence for the pathway: by sequence model
